# ACSBG2, acyl-CoA synthetase bubblegum family member 2 (Macaca mulatta)

Lipid-related gene in the LIPID MAPS Proteome Database (LMP013717). Gene ID 698717. UniProt F6YKP9.

Map Location: chromosome:19
KEGG pathways: Adipocytokine signaling pathway; Fatty acid biosynthesis; Fatty acid degradation; Fatty acid metabolism; Metabolic pathways; PPAR signaling pathway; beta-Oxidation, acyl-CoA synthesis
GO function: acyl-CoA hydrolase activity (IEA); long-chain fatty acid-CoA ligase activity (IEA)
GO component: cytosol (IEA); mitochondrion (IEA)
Domains: AMP-binding, conserved site; AMP-dependent synthetase/ligase